Almotriptan malate (USP)
KEGG drug D02825
Also called: Axert (TN)

Properties
Formula: C17H25N3O2S. C4H6O5
Exact mass: 469.1883
Mol weight: 469.55

Efficacy
Antimigraine, Serotonin receptor agonist

Targets
HTR1B
HTR1D

Pathways of the targets
Neuroactive ligand-receptor interaction (hsa04080)
Serotonergic synapse (hsa04726)

Metabolism
Enzyme: MAOA, CYP3A4, CYP2D6; FMO3

Class
Analgesic
DG01484  5-HT1B-receptor agonist
DG01485  5-HT1D-receptor agonist
DG01518  5-HT1B/1D-receptor agonist
DG01943  Triptan
Metabolizing enzyme substrate
DG01644  CYP2D6 substrate
DG01633  CYP3A/CYP3A4 substrate
DG02913  CYP3A4 substrate
DG03306  FMO substrate
DG02950  FMO3 substrate
DG02917  MAO substrate
DG03178  MAOA substrate

Classification
Anatomical Therapeutic Chemical (ATC) classification > N NERVOUS SYSTEM > N02 ANALGESICS > N02C ANTIMIGRAINE PREPARATIONS > N02CC Selective serotonin (5HT1) agonists > N02CC05 Almotriptan
USP drug classification > Antimigraine Agents > Serotonin (5-HT) Receptor Agonists > Almotriptan
Drug groups > Analgesic > DG01484  5-HT1B-receptor agonist > DG00839  Almotriptan
Drug groups > Analgesic > DG01485  5-HT1D-receptor agonist > DG00839  Almotriptan
Drug groups > Analgesic > DG01518  5-HT1B/1D-receptor agonist > DG00839  Almotriptan
Drug groups > Analgesic > DG01943  Triptan > DG00839  Almotriptan
Drug groups > Metabolizing enzyme substrate > DG01644  CYP2D6 substrate > DG00839  Almotriptan
Drug groups > Metabolizing enzyme substrate > DG01633  CYP3A/CYP3A4 substrate > DG02913  CYP3A4 substrate > DG00839  Almotriptan
Drug groups > Metabolizing enzyme substrate > DG03306  FMO substrate > DG02950  FMO3 substrate > DG00839  Almotriptan
Drug groups > Metabolizing enzyme substrate > DG02917  MAO substrate > DG03178  MAOA substrate > DG00839  Almotriptan
Target-based classification of drugs > G Protein-coupled receptors > Rhodopsin family > Serotonin > HTR1B
Target-based classification of drugs > G Protein-coupled receptors > Rhodopsin family > Serotonin > HTR1D
New drug approvals in the USA [br08319.html] > New molecular entities and new therapeutic biological products
New drug approvals in the USA, Europe and Japan [br08328.html] > Approval dates by FDA, EMA and PMDA
Drug metabolizing enzymes and transporters [br08309.html] > Drug metabolizing enzymes

Comment
Sumatriptan derivative
Acute treatment of migraine attacks
ATC code: N02CC05
Chemical structure group: DG00839
Product (DG00839): D02825<US>

Cross-references
CAS: 181183-52-8
PubChem: 17396982
LigandBox: D02825
